EC 2.7.8.14: CDP-ribitol ribitolphosphotransferase

Reaction catalysed:
- 4-O-[di(2R)-glycerylphospho]-N-acetyl-beta-D-mannosaminyl-(1->4)-N-acetyl-alpha-D-glucosaminyl di-trans,octa-cis-undecaprenyl diphosphate + n CDP-L-ribitol = 4-O-[(D-ribitylphospho)(n)-di{(2R)-glycerylphospho}]-N-acetyl-beta-D-mannosaminyl-(1->4)-N-acetyl-alpha-D-glucosaminyl di-trans,octa-cis-undecaprenyl diphosphate + n CMP + n H(+)
Other names: polyribitol phosphate polymerase; teichoate synthase; teichoic-acid synthase
Comments:
- Involved in the biosynthesis of poly ribitol phosphate teichoic acids in the cell wall of the bacterium Staphylococcus aureus.
- This enzyme adds around 40 ribitol units to the linker molecule.
- Formerly EC 2.4.1.55.
Class: Transferases (EC 2.-.-.-) > Transferring phosphorus-containing groups (EC 2.7.-.-) > Transferases for other substituted phosphate groups (EC 2.7.8.-)
Rhea reactions: 4-O-[di(2R)-glycerylphospho]-N-acetyl-beta-D-mannosaminyl-(1->4)-N-acetyl-alpha-D-glucosaminyl di-trans,octa-cis-undecaprenyl diphosphate + n CDP-L-ribitol = 4-O-[(D-ribitylphospho)(n)-di{(2R)-glycerylphospho}]-N-acetyl-beta-D-mannosaminyl-(1->4)-N-acetyl-alpha-D-glucosaminyl di-trans,octa-cis-undecaprenyl diphosphate + n CMP + n H(+) (RHEA:13353)
Pathways recorded on its proteins:
- Cell wall biogenesis; poly(ribitol phosphate) teichoic acid biosynthesis (2)

Swiss-Prot proteins (2 in 1 organisms):
- Staphylococcus aureus (strain NCTC 8325 / PS 47): tarK (Q2G1C2), tarL (Q2G1B8)
